Oxycodone hydrochloride and aspirin
KEGG drug D11176
Also called: Percodan (TN)

## Properties
Component: Oxycodone hydrochloride, Aspirin

## Efficacy
Analgesic

## Classification
Anatomical Therapeutic Chemical (ATC) classification > N NERVOUS SYSTEM > N02 ANALGESICS > N02A OPIOIDS > N02AJ Opioids in combination with non-opioid analgesics > N02AJ18 Oxycodone and acetylsalicylic acid
USP drug classification > Analgesics > Analgesics Combinations > Aspirin/ Oxycodone Hydrochloride

## Comment
ATC code: N02AJ18
Product: D11176<US>

## Cross-references
PubChem: 376219100
